Relations of Homo sapiens CNN2P1 in Comparative Toxicogenomics Database, through Pathway Commons

CNN2P1 is affected by N-Nitrosopyrrolidine [PMID 32234424]; aristolochic acid A [PMID 33212167]; benzo[a]pyrene [PMID 32234424].